Reaction class: C1a-C1b:*-S2a:C5a-C1y; C1b-C1y:*-O2x:C1c+O1a-C1y+O1a; C5a-C1y:*-*:C1a+C5a+O5a-C1b+C1y+O2x; C5a-C1y:*-*:C1c+C5a+O5a-C1y+C1y+O1a; O5a-O2x:*-C1y:C5a-C1y
KEGG reaction class RC01929 (atom-type changes at the reaction centre, the different atoms and the matched atoms)

[Substrate-product pairs]
  S-Ribosyl-L-homocysteine / (S)-4,5-Dihydroxypentane-2,3-dione

[Reactions]
  S-Ribosyl-L-homocysteine <=> (S)-4,5-Dihydroxypentane-2,3-dione + L-Homocysteine (R01291)

[Orthologs]
  S-ribosylhomocysteine lyase [EC:4.4.1.21] (K07173)
